Causal activity model. Organism: Mus musculus.

1. activity of MGI:6765971 [PMID 32256524]
   occurs in: mandible [PMID 32256524]
2. activity of MGI:6765971 [PMID 32256524]
   part of: biomineral tissue development [PMID 32256524]
3. activity of MGI:6765971 [PMID 32256524]
   part of: gene expression (input Dmp1; input Dspp) [PMID 32256524]
4. activity of MGI:6765971 [PMID 32256524]
   occurs in: nucleus [PMID 32256524]
5. activity of MGI:6765971 [PMID 32256524]
   occurs in: cytoplasm [PMID 32256524]
Other statements:
- Dmp1 (located in cytoplasm) [PMID 32256524]
- Dmp1 (located in nucleus) [PMID 32256524]

Gene products: Dmp1, Dspp, MGI:6765971

Model: PMID:32256524 Lncdmp1 mouse